Organism: Bacillus subtilis (strain 168)

Sub-pathway: FAD from FMN
Step 1 of 1: Bifunctional riboflavin kinase/FMN adenylyltransferase, gene ribC (BSU16670), UniProt P54575, EC 2.7.1.26, 2.7.7.2
  riboflavin + ATP = FMN + ADP + H(+) [RHEA:14357]
  FMN + ATP + H(+) = FAD + diphosphate [RHEA:17237]
  Function: Catalyzes the phosphorylation of riboflavin to FMN followed by the adenylation of FMN to FAD.
  Evidence for the pathway: by similarity

Pathway: FAD biosynthesis (cofactor biosynthesis) in Bacillus subtilis (strain 168).
